HCMV MIE promoter/enhancer and its cis-acting elements
Reversal of Human Cytomegalovirus Major Immediate-Early Enhancer/Promoter Silencing in Quiescently Infected Cells via the Cyclic AMP Signaling Pathway . Michael J. Keller, et al. J Virol. 2007 Jun;81(12):6669-6681. PMC1900132, FIG. 1

HCMV MIE promoter/enhancer and its cis-acting elements. The enhancer is divided into proximal (−39 to −299) and distal (−300 to −579) portions. Positions of binding sites for the initiator complex, C/EBP, CREB/ATF, Gfi-1, AP1, NF-κB, SP1, YY1, ETS2 repressor factor (ERF), ETS, serum response factor, RA receptor, and the GAS-like complex (, ) are shown relative to the +1 RNA start site (leftward arrow) of the core promoter. Binding sites for NF-κB, CREB/ATF, and the combination of SP1, YY1, and ERF are nested in the 18-, 19-, and 21-bp repeats, respectively. The SP1 site depicted in the proximal enhancer exists as two closely spaced sites that are bound in vitro by SP1 or SP3 (). IE2 p86 binds to the cis repression signal (CRS-IE2).

Text mining of the figure suggests these Homo sapiens genes: AN, YY1, SP1, ERF
